Pathway figure: The tetrapyrrole biosynthetic pathway in cyanobacteria
Paper: A Novel “Oxygen-induced” Greening Process in a Cyanobacterial Mutant Lacking the Transcriptional Activator ChlR Involved in Low-oxygen Adaptation of Tetrapyrrole Biosynthesis. Rina Aoki, et al. J Biol Chem. 2014 Jan 17;289(3):1841-1851. PMC3894359, F1
Possible Homo sapiens genes, matched automatically to the figure's text: HMOX1, HMOX2, CHIA

Caption: The tetrapyrrole biosynthetic pathway in cyanobacteria. Only major intermediates are shown in the core pathway from glutamate to protoporphyrin IX. One arrow corresponds to one enzyme involved in the respective reaction. Enzymes operating under aerobic and low-oxygen conditions in the three reactions are shown by blue and red arrows, respectively. Intermediates detected in ΔchlR cells are shown in green.
